MNXR175133: xenobiotic-transporting ATPase

Reaction: H(+) (MNXM1) [side 1] + ADP (MNXM40333) [side 1] + Antibiotic JI-20A (MNXM42250) [side 2] + phosphate (MNXM9) [side 1] = ATP (MNXM3) [side 1] + Antibiotic JI-20A (MNXM42250) [side 1] + H2O (WATER) [side 1]
Mass and charge balanced. Transport between compartments.
Compounds:
- H(+) (MNXM1; mnx:PROTON), H, charge 1, SMILES [H+]
- ADP (MNXM40333; chebi:456216), C10H12N5O10P2, charge -3, SMILES NC1=NC=NC2=C1N=CN2[C@@H]1O[C@H](COP(=O)([O-])OP(=O)([O-])[O-])[C@@H](O)[C@H]1O
- Antibiotic JI-20A (MNXM42250; chebi:81281), C19H39N5O9, charge 0, SMILES CN[C@@H]1[C@@H](O)[C@@H](O[C@@H]2[C@@H](O)[C@H](O[C@H]3O[C@H](CN)[C@@H](O)[C@H](O)[C@H]3N)[C@@H](N)C[C@H]2N)OC[C@]1(C)O
- phosphate (MNXM9; chebi:43474), HO4P, charge -2, SMILES [H]OP(=O)([O-])[O-]
- ATP (MNXM3; chebi:30616), C10H12N5O13P3, charge -4, SMILES NC1=NC=NC2=C1N=CN2[C@@H]1O[C@H](COP(=O)([O-])OP(=O)([O-])OP(=O)([O-])[O-])[C@@H](O)[C@H]1O
- H2O (WATER; mnx:WATER), H2O, charge 0, SMILES [H]O[H]
EC numbers: 3.6.3.44 (Transferred entry: 7.6.2.2)

The same reaction in each source database:
- ModelSEED rxn18831 (xenobiotic-transporting ATPase; 3.6.3.44-RXN.ce.metaexp.CPD-14215_CPD-14215; ATP phosphohydrolase (steroid-exporting); ATP phosphohydrolase (xenobiotic-exporting); MDR protein; P-glycoprotein; PDR protein; multidrug-resistance protein; pleiotropic-drug-resistance protein; steroid-transporting ATPase): H2O [inside] + ATP [inside] + JI-20A [inside] = ADP [inside] + Phosphate [inside] + H+ [inside] + JI-20A [outside]
